Passive Tremor
Organism: Homo sapiens
Source: DisGeNet, disease

Members (9):
ACHE, ADORA2A, ADRB2, ATP7A, CHRM4, CYP2D6, HTR1A, SCN8A, TRH